Pathway figure: Schematic drawing of Wnt and the TGFB/BMP pathway implicated in osteoblast differentiation
Paper: From Osteogenesis to Diagnosis: The Role of microRNAs as Biomarkers for Osteoporosis. Qinyong You, et al. Int J Mol Sci. 2026 Feb;27(3). PMC12897868, F1
Automatic matches of the figure's words to Homo sapiens gene names (unchecked): INO80, KLF5, ALX3, SFRP2, TGFBI, KREMEN2, BAMBI, SMAD2, SMAD3, MIR300, SMAD9, SMAD7, CTNNB1, APC, DLX5, RUNX2, MIR637

Caption: Schematic drawing of Wnt and the TGF-β/BMP pathway implicated in osteoblast differentiation. The miRNAs reported here refer to those that bind to the 3′UTR of the target protein’s mRNA. The solid arrow represent activation or positive regulation, The blocked Arrow means inhibition or negative regulation. The dashed-line blocked arrow indicates inhibition or negative regulation, but the target is not specified
